Kinetic measurements of one enzymatic reaction
Sus scrofa: carboxylesterase (EC 3.1.1.1), Q29550. Source: Nucleoside ester prodrug substrate specificity of liver carboxylesterase (PMID 16223870).
  - forward direction; tissue liver; pH 7.4, 37 °C; concentration(3'-L-Lysyl-floxuridine) 7.8e-05 to 0.005 M, concentration(unknown compound) 0.044 mg/ml, kcat/Km(3'-L-Lysyl-floxuridine) 66.67 M^-1 s^-1, Km(3'-L-Lysyl-floxuridine) 0.00308 ± 0.00037 M, kcat 0.2033 ± 0.01 s^-1, Vmax 9.833e-06 ± 5e-07 mol s^-1 g^-1

Reaction: H2O + 3'-L-Lysyl-floxuridine <-> L-Lysine + 5-Fluorodeoxyuridine (SABIO-RK)